MNXR193717: reaction in the MetaNetX namespace

Reaction: PMF (MNXM01) [side 1] + beta-D-Glc-(1->6)-[beta-D-GlcA-(1->4)]-alpha-D-Gal-(1->6)-alpha-D-Man-(1->2)-alpha-D-Man-(1->3)-alpha-D-GalNAc-PP-Und (MNXM1132772) [side 2] = PMF (MNXM01) [side 2] + beta-D-Glc-(1->6)-[beta-D-GlcA-(1->4)]-alpha-D-Gal-(1->6)-alpha-D-Man-(1->2)-alpha-D-Man-(1->3)-alpha-D-GalNAc-PP-Und (MNXM1132772) [side 1]
Mass and charge balanced. Transport between compartments.
Compounds:
- PMF (MNXM01; mnx:PMF), H, charge 1, SMILES [H+]
- beta-D-Glc-(1->6)-[beta-D-GlcA-(1->4)]-alpha-D-Gal-(1->6)-alpha-D-Man-(1->2)-alpha-D-Man-(1->3)-alpha-D-GalNAc-PP-Und (MNXM1132772; metacycM:CPD-24156), C93H150NO38P2, charge -3, SMILES CC(=O)N[C@H]1[C@@H](OP(=O)([O-])OP(=O)([O-])OC/C=C(/C)CC/C=C(/C)CC/C=C(/C)CC/C=C(/C)CC/C=C(/C)CC/C=C(/C)CC/C=C(/C)CC/C=C(/C)CC/C=C(\C)CC/C=C(\C)CCC=C(C)C)O[C@H](CO)[C@H](O)[C@@H]1O[C@H]1O[C@H](CO)[C@@H](O)[C@H](O)[C@@H]1O[C@H]1O[C@H](CO[C@H]2O[C@H](CO[C@@H]3O[C@H](CO)[C@@H](O)[C@H](O)[C@H]3O)[C@H](O[C@@H]3O[C@H](C(=O)[O-])[C@@H](O)[C@H](O)[C@H]3O)[C@H](O)[C@H]2O)[C@@H](O)[C@H](O)[C@@H]1O
EC numbers: 7.5.99.a

The same reaction in each source database:
- MetaCyc RXN-22177: beta-D-Glc-(1->6)-[beta-D-GlcA-(1->4)]-alpha-D-Gal-(1->6)-alpha-D-Man-(1->2)-alpha-D-Man-(1->3)-alpha-D-GalNAc-PP-Und [inside] + H+ [outside] => beta-D-Glc-(1->6)-[beta-D-GlcA-(1->4)]-alpha-D-Gal-(1->6)-alpha-D-Man-(1->2)-alpha-D-Man-(1->3)-alpha-D-GalNAc-PP-Und [outside] + H+ [inside]
